Pathway figure: Roadmap for research in octoploid strawberry
Paper: A roadmap for research in octoploid strawberry. Vance M. Whitaker, et al. Hortic Res. 2020;7:33. PMC7072068, F3

Caption: Aspects of hormone homeostasis, transport, and signaling resulting in fruit set and early fruit development in diploid or octoploid strawberry have been implied from multiple transcriptome studies. Hormone metabolism genes are indicated in red, hormone transporters in blue, and hormone signaling components are indicated in purple. However, many question remain to be resolved (dashed lines) regarding pathway components for the two major hormones, auxin and gibberellin. These components need to be known before we can ask questions about how the genes involved in the process are regulated. Over 50 years have passed since auxin was identified as being required for receptacle enlargement, yet a fundamental question remains: what is it about fertilization that turns on the production of auxin? What form(s) of the hormones are transported from the ovule to stimulate growth of the receptacle, and what are the transporters involved? Which of the auxin and gibberellin responsive genes are critical to fruit enlargement?
